ERK cascade ( HGF signaling pathway )
Source: INOH, through Pathway Commons. Organism: Homo sapiens.
Pathway Commons derived these pairs by rule from the database's reactions. Any PMIDs belong to those reactions, and may not test the pair. Where INOH names a whole class, such as kinases, every member is listed, tested or not.

Binary relations derived from the pathway's reactions:
- MAP2K1 changes the state of MAPK1 [PMID 1330321, 1381507, 3287375, 7559390, 7651428, 7898932 and 983 more]; MAPK3 [PMID 1330321, 1381507, 1835084, 3287375, 7535768, 7559390 and 1109 more].
- MAP2K2 changes the state of MAPK1 [PMID 1330321, 1381507, 3287375, 7559390, 7651428, 7898932 and 154 more]; MAPK3 [PMID 1330321, 1381507, 1835084, 3287375, 7535768, 7559390 and 1099 more].
- Each of MAPK1, MAPK3 changes the state of ELK1 [PMID 7588619, 7889942, 8007980, 8262053, 8386592, 8477450 and 45 more].
- MAP2K1 controls phosphorylation of MAPK1 [PMID 1330321, 1381507, 7559390, 7651428, 7898932, 7992057 and 938 more]; MAPK3 [PMID 1330321, 1381507, 1835084, 7535768, 7559390, 7651428 and 1060 more].
- MAP2K2 controls phosphorylation of MAPK1 [PMID 1330321, 1381507, 7559390, 7651428, 7898932, 7992057 and 110 more]; MAPK3 [PMID 1330321, 1381507, 1835084, 7535768, 7559390, 7651428 and 1059 more].
- Each of MAPK1, MAPK3 controls phosphorylation of ELK1 [PMID 7588619, 7889942, 8007980, 8262053, 8386592, 8477450 and 42 more].

Genes (5): ELK1, MAP2K1, MAP2K2, MAPK1, MAPK3